Candidate Homo sapiens genes, from OCR of the figure and alias matching: IFNAR1, IFNAR2, IRF9, STAT2, STAT1, IRF3, IL6, CGAS, TBK1

Caption: Illustrates the cGAS- STING pathway. The cyclic guanosine monophosphate-adenosine monophosphate (cGAMP) synthase (cGAS) functions as an adjuvant for stimulator of interferon genes (STING). cGAS detects the cytosolic DNA and then binds to STING and activates it. The activated STING is translocated to Golgi and stimulates the production of type I IFNs and NF-κB through tank-binding kinase 1 (TBK1)/interferon regulatory factor 3 (IRF3). The type I IFNs binds to the Interferon-α/β receptor (IFNAR) and activates Janus kinase (JAK)- signal transducer and activator of transcription proteins (STAT) pathway. The phosphorylated STAT1 and STAT2 join interferon regulatory factor 9 (IRF9) and make the interferon-stimulated gene factor 3 (ISGF3) complex, which increases the expression of IFN-stimulated genes.
Paper: The Function of cGAS-STING Pathway in Treatment of Pancreatic Cancer. Ghazal Mohseni, et al. Front Immunol. 2021;12:781032. PMC8630697, F1
Pathway figure: Function of cGAS-STING Pathway in Treatment of Pancreatic Cancer
